Relations of Homo sapiens MIR27A in Comparative Toxicogenomics Database, through Pathway Commons
Pathway Commons computed the links between genes from records about chemicals. Many just mean that two genes share a chemical or a treatment in the cited papers.

MIR27A controls expression of SP1; ZBTB10 [PMID 24173369].
MIR27A has its expression controlled by CSF2 [PMID 37326882]; IL4 [PMID 37326882]; SOD1 [PMID 27629361]; TNF [PMID 37326882].
MIR27A is affected by 17beta-estradiol [PMID 30328349]; 2,3,7,8-tetrachlorodibenzodioxine [PMID 30096437]; Arsenic [PMID 31359311]; Arsenic Trioxide [PMID 22072212]; Lactic Acid [PMID 30851411]; Licochalcone B [PMID 33647349]; Resveratrol [PMID 23530649]; Silver [PMID 26551752]; alpha-hexylcinnamaldehyde [PMID 37326882]; arsenite(3-) [PMID 22728250, 27932253]; benzo[a]pyrene [PMID 22048643]; crocidolite asbestos [PMID 32311379]; curcumin [PMID 29723631]; cyclosporin A [PMID 27989131]; doxorubicin [PMID 35134991]; ethanol [PMID 21878650]; formaldehyde [PMID 21147603]; ionomycin [PMID 37326882]; methamidophos [PMID 30602960]; microcystin-LR [PMID 29518473]; paraquat [PMID 25314302, 28619522]; progesterone [PMID 30328349]; quercetin [PMID 23530649, 24173369]; quercetin 3-O-beta-D-galactopyranoside [PMID 24173369]; sodium arsenite [PMID 27054085].
MIR27A is affected by solanine [PMID 34655286]; streptozocin.